RAFFAELE_WT-INDUCED_MYB30OX/WT-UP_MYB30AS/WT_DN
Arabidopsis thaliana, PlantGSEA

Induced in the wild-type,  up-regulated in MYB30ox compared to wild-type, and repressed in MYB30as compared to wild-type (upon inoculation with Xcc147) (Table S2 PubmedID:18326828)

Plant immune responses to pathogen attack include the hypersensitive response (HR), a form of programmed cell death occurring at invasion sites. We previously reported on Arabidopsis thaliana MYB30, a transcription factor that acts as a positive regulator of a cell death pathway conditioning the HR. Here, we show by microarray analyses of Arabidopsis plants misexpressing MYB30 that the genes encoding the four enzymes forming the acyl-coA elongase complex are putative MYB30 targets. The acyl-coA elongase complex synthesizes very-long-chain fatty acids (VLCFAs), and the accumulation of extracellular VLCFA-derived metabolites (leaf epidermal wax components) was affected in MYB30 knockout mutant and overexpressing lines. In the same lines, a lipid extraction procedure allowing high recovery of sphingolipids revealed changes in VLCFA contents that were amplified in response to inoculation. Finally, the exacerbated HR phenotype of MYB30-overexpressing lines was altered by the loss of function of the acyl-ACP thioesterase FatB, which causes severe defects in the supply of fatty acids for VLCFA biosynthesis. Based on these findings, we propose a model in which MYB30 modulates HR via VLCFAs by themselves, or VLCFA derivatives, as cell death messengers in plants

Authors: Liming Lai and Xijin Ge
Collection: Literature

Genes (24):
- CER3 (Fatty acid hydroxylase superfamily)
- KCR1 (beta-ketoacyl reductase 1)
- AT4G35320 (uncharacterized protein)
- LTP2 (lipid transfer protein 2)
- PAS2 (Protein-tyrosine phosphatase-like, PTPLA)
- AT4G25830 (Uncharacterized protein family (UPF0497))
- GPAT4 (glycerol-3-phosphate acyltransferase 4)
- CYP86A2 (cytochrome P450, family 86, subfamily A, polypeptide 2)
- KCS3 (3-ketoacyl-CoA synthase 3)
- CAD9 (cinnamyl alcohol dehydrogenase 9)
- AT1G35180 (TRAM, LAG1 and CLN8 (TLC) lipid-sensing domain containing protein)
- AT1G19450 (Major facilitator superfamily protein)
- DFL2 (Auxin-responsive GH3 family protein)
- KCS10 (3-ketoacyl-CoA synthase 10)
- LTPG1 (glycosylphosphatidylinositol-anchored lipid protein transfer 1)
- CER10 (3-oxo-5-alpha-steroid 4-dehydrogenase family protein)
- CER2 (HXXXD-type acyl-transferase family protein)
- BAG1 (BCL-2-associated athanogene 1)
- AT5G47330 (alpha/beta-Hydrolases superfamily protein)
- AT5G55620 (uncharacterized protein)
- AT5G17630 (Nucleotide/sugar transporter family protein)
- KCS1 (3-ketoacyl-CoA synthase 1)
- HCD1 (3-hydroxyacyl-CoA dehydratase 1)
- RABA1f (RAB GTPase homolog A1F)
